MNXR179558: RXN0-745

Reaction: dATP = ATP
Not balanced or not checked.

The same reaction in each source database:
- ModelSEED rxn30991 (RXN0-745; reac_1167): ATP = dATP
